3,4-Dihydroxy-9,10-secoandrosta-1,3,5(10)-triene-9,17-dione
KEGG compound C04793

Properties
  Formula: C19H24O4
  Exact mass: 316.1675
  Mol weight: 316.39

Reactions
  3,4-Dihydroxy-9,10-secoandrosta-1,3,5(10)-triene-9,17-dione + Oxygen <=> 3-Hydroxy-5,9,17-trioxo-4,5:9,10-disecoandrosta-1(10),2-dien-4-oate (R04597, EC 1.13.11.25)
  3-Hydroxy-9,10-secoandrosta-1,3,5(10)-triene-9,17-dione + Reduced FMN + Oxygen <=> 3,4-Dihydroxy-9,10-secoandrosta-1,3,5(10)-triene-9,17-dione + FMN + H2O (R09819, EC 1.14.14.12)

Pathways
  Steroid degradation (map00984)
  Metabolic pathways (map01100)
  Microbial metabolism in diverse environments (map01120)
  Degradation of aromatic compounds (map01220)

Classification
  Lipids > ST  Sterol lipids > ST02 Steroids > ST0202 C19 steroids (androgens) and derivatives

Cross-references
  PubChem: 7356
  LIPIDMAPS: LMST02020062
  PDB-CCD: SDT[PDBj]
  NIKKAJI: J2.055.970E
